Organism: Bacillus subtilis (strain 168)

Sub-pathway: glutaryl-CoA from L-lysine
Step 6 of 6: Dihydrolipoyllysine-residue succinyltransferase component of 2-oxoglutarate dehydrogenase complex, gene odhB (BSU19360), UniProt P16263, EC 2.3.1.61
  N(6)-[(R)-dihydrolipoyl]-L-lysyl-[protein] + succinyl-CoA = N(6)-[(R)-S(8)-succinyldihydrolipoyl]-L-lysyl-[protein] + CoA [RHEA:15213]
  Cofactors: (R)-lipoate
  Function: E2 component of the 2-oxoglutarate dehydrogenase (OGDH) complex which catalyzes the second step in the conversion of 2-oxoglutarate to succinyl-CoA and CO(2).

Pathway: L-lysine degradation via saccharopine pathway (amino-acid degradation) in Bacillus subtilis (strain 168).
